hsa-miR-34a
Organism: Homo sapiens
Identifier: MIMAT0000255

Regulation collected from pathway and interaction resources:
1. TP53 (Cellular tumor antigen p53) induces transcription of hsa-miR-34a [TransmiR; PMID 17656095, 18755897, 18818704, 18834855, 19167416, 19221490, 20170545, 20386864, 20883704, 21909380, 22020437, 22198213, 22844244]
2. EZH2 (Histone-lysine N-methyltransferase EZH2) represses transcription of hsa-miR-34a [TransmiR; PMID 26136075, 27594424]
3. MYC (Myc proto-oncogene protein) represses transcription of hsa-miR-34a [TransmiR; PMID 18066065, 19211792]
4. NR1H4 (Bile acid receptor) represses transcription of hsa-miR-34a [TransmiR; PMID 20185821, 20689156]
5. STAT3 (Signal transducer and activator of transcription 3) represses transcription of hsa-miR-34a [TransmiR; PMID 24642471, 26036628]
6. TP73 (Tumor protein p73) induces transcription of hsa-miR-34a [TransmiR; PMID 24256616, 27919789]
7. ZEB1 (Zinc finger E-box-binding homeobox 1) represses transcription of hsa-miR-34a [TransmiR; PMID 22134354, 22850877]
8. CEBPA (CCAAT/enhancer-binding protein alpha) induces transcription of hsa-miR-34a [TransmiR; PMID 20889924]
9. CTNNB1 (Catenin beta-1) induces transcription of hsa-miR-34a [TransmiR; PMID 25792709]
10. E2F3 (Transcription factor E2F3) regulates transcription of hsa-miR-34a [TransmiR; PMID 21516127]
11. ELK1 (ETS domain-containing protein Elk-1) induces transcription of hsa-miR-34a [TransmiR; PMID 26667302]
12. FOS (Protein c-Fos) regulates transcription of hsa-miR-34a [TransmiR; PMID 27235866]
13. FOXO3 (Forkhead box protein O3) induces transcription of hsa-miR-34a [TransmiR; PMID 28250026]
14. HDAC1 (Histone deacetylase 1) represses transcription of hsa-miR-34a [TransmiR; PMID 26035691]
15. HDAC4 (Histone deacetylase 4) represses transcription of hsa-miR-34a [TransmiR; PMID 23658738]
16. HNF4A (Hepatocyte nuclear factor 4-alpha) induces transcription of hsa-miR-34a [TransmiR; PMID 24766136]
17. KDM4A (Lysine-specific demethylase 4A) represses transcription of hsa-miR-34a [TransmiR; PMID 24802408]
18. NFKB1 (Nuclear factor NF-kappa-B p105 subunit) induces transcription of hsa-miR-34a [TransmiR; PMID 22292433]
19. RELA (Transcription factor p65) induces transcription of hsa-miR-34a [TransmiR; PMID 25200074]
20. SIRT1 (NAD-dependent protein deacetylase sirtuin-1) represses transcription of hsa-miR-34a [TransmiR; PMID 23658738]
21. SNAI1 (Zinc finger protein SNAI1) represses transcription of hsa-miR-34a [TransmiR; PMID 22134354]
22. SNAI2 (Zinc finger protein SNAI2) represses transcription of hsa-miR-34a [TransmiR; PMID 26553365]
23. STAT1 (Signal transducer and activator of transcription 1-alpha/beta) regulates transcription of hsa-miR-34a [TransmiR; PMID 27235866]
24. TCF4 (Transcription factor 4) induces transcription of hsa-miR-34a [TransmiR; PMID 25792709]
25. TP63 (Tumor protein 63) induces transcription of hsa-miR-34a [TransmiR; PMID 24256616]